Automatic matches of the figure's words to Homo sapiens gene names (unchecked): LTB, LTBR, TRAF3, TRAF2, CYLD, TAB2, NFKB1, BCL3

Caption: The genes with inactivating abnormalities; TRAF2, TRAF3, cIAP1, cIAP2, and CYLD, are indicated by green objects while the genes with activating abnormalities; LTBR, TACI, CD40, NIK, and NFKB2, are indicated by red objects. Based on our observations and those from other groups we propose the existence of a cytoplasmic NIK regulatory complex, shown in the light red hexagon, that is dependent on TRAF2, TRAF3, cIAP1 and/or cIAP2.
Paper: Promiscuous Mutations Activate the Non-Canonical NF-kB Pathway in Multiple Myeloma. Jonathan J. Keats, et al. Cancer Cell. ;12(2):131-144. PMC2083698, F6
Pathway figure: Promiscuous Mutations Activate the Non-Canonical NF-kB Pathway in Multiple Myeloma
